MNXR144071: RXN-8265.c

Reaction: UDP + quercetin 3,5-O-diglucoside = UDP-alpha-D-glucose + quercetin 3-O-beta-D-glucoside
Mass and charge balanced.
Compounds:
- UDP (MNXM1102128; chebi:58223), C9H11N2O12P2, charge -3, SMILES O=C1C=CN([C@@H]2O[C@H](COP(=O)([O-])OP(=O)([O-])[O-])[C@@H](O)[C@H]2O)C(=O)N1
- quercetin 3,5-O-diglucoside (MNXM21430; metacycM:CPD-8009), C27H30O17, charge 0, SMILES O=C1C2=C(OC3O[C@H](CO)C(O)[C@H](O)C3O)C=C(O)C=C2OC(C2=CC(O)=C(O)C=C2)=C1OC1O[C@H](CO)[C@@H](O)[C@H](O)[C@H]1O
- UDP-alpha-D-glucose (MNXM1364019; chebi:58885), C15H22N2O17P2, charge -2, SMILES O=C1C=CN([C@@H]2O[C@H](COP(=O)([O-])OP(=O)([O-])O[C@H]3O[C@H](CO)[C@@H](O)[C@H](O)[C@H]3O)[C@@H](O)[C@H]2O)C(=O)N1
- quercetin 3-O-beta-D-glucoside (MNXM731494; chebi:144437), C21H19O12, charge -1, SMILES O=C1C(O[C@@H]2O[C@H](CO)[C@@H](O)[C@H](O)[C@H]2O)=C(C2=CC(O)=C(O)C=C2)OC2=C1C(O)=CC([O-])=C2
EC numbers: 2.4.1; 2.4.1.-

The same reaction in each source database:
- MetaCyc RXN-8265: UDP-alpha-D-glucose + quercetin-3-O-beta-D-glucoside => quercetin 3,5-O-diglucoside + UDP
- ModelSEED rxn24729 (RXN-8265.c): glucosyl 3-quercetin + UDP-GLUCOSE = UDP + quercetin 3,5-O-diglucoside
- ModelSEED rxn24730 (RXN-8265.c.metaexp.CPD-12575): UDP-glucose + glucosyl 3-quercetin = UDP + quercetin 3,5-O-diglucoside
